Target: AHSP
Organism: Homo sapiens
Identifier: Q9NZD4
Protein name: Alpha-hemoglobin-stabilizing protein

Regulation collected from pathway and interaction resources:
Signalling regulators without a cited paper, each activates AHSP: GATA1 [Wang]
GATA1 (Erythroid transcription factor) induces transcription of AHSP [ARACNe-GTEx, ENCODE-proximal, ExTRI, HTRI, HTRIdb, NTNU.Curated, DoRothEA confidence D; PMID 16186125, 21232177]
NFE2 (Transcription factor NF-E2 45 kDa subunit) induces transcription of AHSP [ARACNe-GTEx, ExTRI, HTRI, HTRIdb, NTNU.Curated, DoRothEA confidence D; PMID 21232177]
POU2F1 (POU domain, class 2, transcription factor 1) induces transcription of AHSP [ExTRI, NTNU.Curated; PMID 16186125]
RBPJ (Recombining binding protein suppressor of hairless) induces transcription of AHSP [TFactS; PMID 15979417]
Binding partners, no direction known: POLR2M [HPRD, SPIKE; PMID 16169070]; POLR2M [HPRD, SPIKE; PMID 16169070]; ZC3H12A [HPRD, IntAct, SPIKE; PMID 16189514, 25416956, 17145710]

Intercellular roles and location: intracellular